EC 1.1.1.49: glucose-6-phosphate dehydrogenase (NADP+) (BRENDA) (part 4 of 8)
Reaction: D-glucose 6-phosphate + NADP+ = 6-phospho-D-glucono-1,5-lactone + NADPH + H+

Protein in Thermotoga maritima: studied in [McCarthy 2003]; gene g6pd [Hansen 2002]
Natural substrates and products in Thermotoga maritima: D-glucose 6-phosphate + NADP+ -> D-glucono-1,5-lactone 6-phosphate + NADPH + H+ [Hansen 2002]
Substrates and products in Thermotoga maritima: D-glucose 6-phosphate + NADP+ -> D-glucono-1,5-lactone 6-phosphate + NADPH + H+ [McCarthy 2003]; 2-deoxy-D-glucose 6-phosphate + NAD(P)+ -> 2-deoxy-D-glucono-1,5-lactone 6-phosphate + NAD(P)H (low activity) [Hansen 2002]; D-glucose 6-phosphate + NAD(P)+ -> D-glucono-1,5-lactone 6-phosphate + NAD(P)H [Hansen 2002]; D-glucose 6-phosphate + NAD+ -> D-glucono-1,5-lactone 6-phosphate + NADH + H+ [Hansen 2002]; D-glucose 6-phosphate + thio-NAD(P)+ -> D-glucono-1,5-lactone 6-phosphate + thio-NAD(P)H (the thio-cofactors give increased activity compared to the non-thio-cofactors) [Hansen 2002]; D-glucose 6-phosphate + thio-NAD+ <=> 6-phospho-D-glucono-1,5-lactone + thio-NADH + H+ [Hansen 2002]
Cofactors in Thermotoga maritima: NADP+ [McCarthy 2003]; NAD+ [Hansen 2002]; NADP+ (highly preferred cofactor, 1000fold higher activity than with NAD+) [Hansen 2002]; thio-NAD+ [Hansen 2002]; thio-NADP+ (best cofactor) [Hansen 2002]
Inhibitors (-) in Thermotoga maritima: ATP (15% inhibition at 2.5 mM, 24% inhibition at 10 mM) [Hansen 2002]; NADPH (competitive) [Hansen 2002]; phosphoenolpyruvate (13% inhibition at 2.5 mM, 31% inhibition at 10 mM) [Hansen 2002]
Ki in Thermotoga maritima: 0.11 mM for NADPH (pH 7.4, 80°C, recombinant enzyme) [Hansen 2002]
KM in Thermotoga maritima: 0.019 mM for D-glucose 6-phosphate (pH 7.8, 85°C, recombinant enzyme) [McCarthy 2003]; 0.08 mM for NADP+ (pH 7.8, 85°C, recombinant enzyme) [McCarthy 2003]; 0.03 mM for NADP+ (pH 7.4, 80°C, recombinant enzyme) [Hansen 2002]; 0.06 mM for thio-NADP+ (pH 7.4, 80°C, recombinant enzyme) [Hansen 2002]; 0.15 mM for D-glucose 6-phosphate (pH 7.4, 80°C, recombinant enzyme) [Hansen 2002]; 1.5 mM for thio-NAD+ (pH 7.4, 80°C, recombinant enzyme) [Hansen 2002]; 12 mM for NAD+ (pH 7.4, 80°C, recombinant enzyme) [Hansen 2002]; 35 mM for 2-deoxy-D-glucose 6-phosphate (pH 7.4, 80°C, recombinant enzyme) [Hansen 2002]
kcat in Thermotoga maritima: 1100 s-1 for NAD+ (pH 7.4, 80°C, recombinant enzyme) [Hansen 2002]; 1800 s-1 for 2-deoxy-D-glucose 6-phosphate (pH 7.4, 80°C, recombinant enzyme) [Hansen 2002]; 2100 s-1 for thio-NAD+ (pH 7.4, 80°C, recombinant enzyme) [Hansen 2002]; 3500 s-1 for NADP+ (pH 7.4, 80°C, recombinant enzyme) [Hansen 2002]; 3500 s-1 for D-glucose 6-phosphate (pH 7.4, 80°C, recombinant enzyme) [Hansen 2002]; 8000 s-1 for thio-NADP+ (pH 7.4, 80°C, recombinant enzyme) [Hansen 2002]
Specific activity in Thermotoga maritima: 76 µmol/min/mg (purified recombinant enzyme, development of a coupled continuous thermostable assay method, determination at 85°C) [McCarthy 2003]
Subunits in Thermotoga maritima: monomer (1 x 57500, recombinant enzyme, SDS-PAGE) [McCarthy 2003]; dimer (2 x 60000, alpha2, recombinant enzyme, SDS-PAGE) [Hansen 2002]
Molecular weight in Thermotoga maritima: 57500 Da (about, recombinant enzyme, native PAGE) [McCarthy 2003]; 95000 Da (gel filtration, recombinant enzyme) [Hansen 2002]
pH optimum in Thermotoga maritima: 8 (recombinant enzyme) [McCarthy 2003]; 7.4 [Hansen 2002]
pH range in Thermotoga maritima: 6-8.5 (recombinant enzyme) [McCarthy 2003]; 5.9-9 (50% of maximal activity at pH 5.9 and pH 9.0) [Hansen 2002]
Temperature optimum in Thermotoga maritima: 85 °C [McCarthy 2003]; 92 °C [Hansen 2002]
Temperature range in Thermotoga maritima: 70-90 °C (over 60% of maximal activity at 70°C and 90°C, recombinant enzyme) [McCarthy 2003]; 40-95 °C [Hansen 2002]
Thermal stability in Thermotoga maritima: 70 °C (120 min, no loss in activity) [Hansen 2002]; 80 °C (120 min, 20% loss in activity) [Hansen 2002]; 95-100 °C (120 min, almost complete loss in activity) [Hansen 2002]
Cloning in Thermotoga maritima: gene gpd, expression in Escherichia coli strain BL21(DE3) as His-tagged enzyme [McCarthy 2003]; DNA and amino acid sequence determination and analysis, functional expression in Escherichia coli strain BL21 as His-tagged enzyme [Hansen 2002]
Purification in Thermotoga maritima: recombinant His-tagged enzyme from Escherichia coli by nickel affinity chromatography [McCarthy 2003, Hansen 2002]
Names used in Thermotoga maritima: glucose-6-phosphate dehydrogenase [McCarthy 2003, Hansen 2002]; GPD [McCarthy 2003]; G6PD [Hansen 2002]

Protein in Pseudomonas fluorescens: studied in [Lessmann 1975, Maurer 1982, Beriault 2005, Maleki 2015]; strain ATCC 13525 [Buch 2008]
Natural substrates and products in Pseudomonas fluorescens: D-glucose 6-phosphate + H2O + NADP+ <=> D-gluconate 6-phosphate + NADPH + H+ (product: 6-phosphoglucono-delta-lactone) [Lessmann 1975, Maurer 1982]; D-glucose 6-phosphate + NADP+ -> D-glucono-1,5-lactone 6-phosphate + NADPH + H+ [Beriault 2005]; D-glucose 6-phosphate + NADP+ => 6-phospho-D-glucono-1,5-lactone + NADPH + H+ [Maleki 2015]
Substrates and products in Pseudomonas fluorescens: D-glucose 6-phosphate + NAD+ -> D-glucono-1,5-lactone 6-phosphate + NADH + H+ [Lessmann 1975]; D-glucose 6-phosphate + NADP+ -> D-glucono-1,5-lactone 6-phosphate + NADPH + H+ [Buch 2008]
Cofactors in Pseudomonas fluorescens: NAD+ [Lessmann 1975, Maurer 1982]; NADP+ [Lessmann 1975, Maurer 1982, Beriault 2005]; NADPH [Lessmann 1975, Maurer 1982]; NAD+ (the enzyme prefers NADP+ as a coenzyme, although NAD+ is also accepted) [Maleki 2015]; NADP+ (the enzyme prefers NADP+ as a coenzyme, although NAD+ is also accepted) [Maleki 2015]
Activators (+) in Pseudomonas fluorescens: ATP (isoform Zwf-2 is active in the presence of 3m MATP, and then only with NADP+ as a coenzyme) [Maleki 2015]
Inhibitors (-) in Pseudomonas fluorescens: acetyl-CoA [Lessmann 1975]; ADP [Lessmann 1975]; AMP [Lessmann 1975]; ATP [Lessmann 1975]; CoA [Lessmann 1975]; GTP [Lessmann 1975]; ITP [Lessmann 1975]; NADH [Lessmann 1975]; NADPH [Lessmann 1975]; phosphoenolpyruvate [Lessmann 1975]
kcat in Pseudomonas fluorescens: 1120 s-1 for NADP+ [Lessmann 1975]; 1380 s-1 for NAD+ [Lessmann 1975]
Specific activity in Pseudomonas fluorescens: in-gel staining of purified native enzyme [Beriault 2005]; 0.025 µmol/min/mg (cells grown on a phosphate-deficient medium TRP) [Buch 2008]; 0.098 µmol/min/mg (cells grown on a phosphate-sufficient minimal medium M9) [Buch 2008]
Function in Pseudomonas fluorescens: malfunction (disruption of the gene zwf-1 results in increased alginate production when glycerol is used as the carbon source) [Maleki 2015]
Subunits in Pseudomonas fluorescens: tetramer (4 * 65000, Zwischenferment) [Maurer 1982]; tetramer (4 * 55000, Entner-Doudoroff enzyme) [Maurer 1982]
Molecular weight in Pseudomonas fluorescens: 220000 Da (Entner-Doudoroff enzyme, gel chromatography) [Lessmann 1975, Maurer 1982]; 265000 Da (Zwischenferment, gel chromatography) [Lessmann 1975, Maurer 1982]; 55000 Da (4 * 55000, Entner-Doudoroff enzyme) [Maurer 1982]; 65000 Da (4 * 65000, Zwischenferment) [Maurer 1982]
pH optimum in Pseudomonas fluorescens: 8.9 [Lessmann 1975]
Temperature optimum in Pseudomonas fluorescens: 30 °C (assay at) [Lessmann 1975, Maurer 1982]
pH stability in Pseudomonas fluorescens: 6.5-10 (Entner-Doudoroff enzyme stable) [Lessmann 1975, Maurer 1982]; 6-10.5 (stable at 5°C for 48 h) [Maurer 1982]
Storage in Pseudomonas fluorescens: 4°C, several months [Lessmann 1975, Maurer 1982]
Purification in Pseudomonas fluorescens: native enzyme by blue native PAGE to homogeneity, method optimization, overview [Beriault 2005]
Names used in Pseudomonas fluorescens: G6PDH [Beriault 2005, Maleki 2015]; glucose 6-phosphate dehydrogenase [Beriault 2005]; G-6-PDH [Buch 2008]; glucose-6-phosphate dehydrogenase [Buch 2008, Maleki 2015]; zwf-1 (isozyme) [Maleki 2015]; Zwf-2 (isozyme) [Maleki 2015]

Protein in Zymomonas mobilis subsp. mobilis: studied in [Huang 2018]
Natural substrates and products in Zymomonas mobilis subsp. mobilis: D-glucose 6-phosphate + NADP+ -> 6-phospho-D-glucono-1,5-lactone + NADPH + H+ [Huang 2018]
KM in Zymomonas mobilis subsp. mobilis: 0.0078 mM for D-glucose 6-phosphate (wild-type enzyme, pH 7.5, 30°C) [Huang 2018]; 0.0143 mM for NADP+ (wild-type enzyme, pH 7.5, 30°C) [Huang 2018]; 0.0159 mM for NADP+ (mutant enzyme L99I/A117S/G225S/F277I/Q324H/M381I/V443I/S470I/A476V, pH 7.5, 30°C) [Huang 2018]; 0.0199 mM for NADP+ (mutant enzyme A117S/F277I/Q324H/M381I/V443I/S470I, pH 7.5, 30°C) [Huang 2018]; 0.0225 mM for NADP+ (mutant enzyme A117S/Q324H/M381I/V443I/S470I, pH 7.5, 30°C) [Huang 2018]; 0.024 mM for NADP+ (mutant enzyme A117S/Q324H/V443I/S470I, pH 7.5, 30°C) [Huang 2018]; 0.073 mM for D-glucose 6-phosphate (mutant enzyme A117S/F277I/Q324H/M381I/V443I/S470I, pH 7.5, 30°C) [Huang 2018]; 0.081 mM for D-glucose 6-phosphate (mutant enzyme L99I/A117S/G225S/F277I/Q324H/M381I/V443I/S470I/A476V, pH 7.5, 30°C) [Huang 2018]; 0.099 mM for D-glucose 6-phosphate (mutant enzyme A117S/Q324H/M381I/V443I/S470I, pH 7.5, 30°C) [Huang 2018]; 0.151 mM for D-glucose 6-phosphate (mutant enzyme A117S/Q324H/V443I/S470I, pH 7.5, 30°C) [Huang 2018]
kcat in Zymomonas mobilis subsp. mobilis: 261 s-1 for NADP+ (mutant enzyme A117S/F277I/Q324H/M381I/V443I/S470I, pH 7.5, 30°C) [Huang 2018]; 261 s-1 for D-glucose 6-phosphate (mutant enzyme A117S/F277I/Q324H/M381I/V443I/S470I, pH 7.5, 30°C) [Huang 2018]; 288 s-1 for NADP+ (mutant enzyme L99I/A117S/G225S/F277I/Q324H/M381I/V443I/S470I/A476V, pH 7.5, 30°C) [Huang 2018]; 288 s-1 for D-glucose 6-phosphate (mutant enzyme L99I/A117S/G225S/F277I/Q324H/M381I/V443I/S470I/A476V, pH 7.5, 30°C) [Huang 2018]; 305 s-1 for NADP+ (wild-type enzyme, pH 7.5, 30°C) [Huang 2018]; 305 s-1 for D-glucose 6-phosphate (wild-type enzyme, pH 7.5, 30°C) [Huang 2018]; 306 s-1 for NADP+ (mutant enzyme A117S/Q324H/M381I/V443I/S470I, pH 7.5, 30°C) [Huang 2018]; 306 s-1 for D-glucose 6-phosphate (mutant enzyme A117S/Q324H/M381I/V443I/S470I, pH 7.5, 30°C) [Huang 2018]; 329 s-1 for NADP+ (mutant enzyme A117S/Q324H/V443I/S470I, pH 7.5, 30°C) [Huang 2018]; 329 s-1 for D-glucose 6-phosphate (mutant enzyme A117S/Q324H/V443I/S470I, pH 7.5, 30°C) [Huang 2018]
Specific activity in Zymomonas mobilis subsp. mobilis: 269.7 µmol/min/mg (mutant enzyme A117S/F277I/Q324H/M381I/V443I/S470I, pH 7.5, 30°C) [Huang 2018]; 298.6 µmol/min/mg (mutant enzyme L99I/A117S/G225S/F277I/Q324H/M381I/V443I/S470I/A476V, pH 7.5, 30°C) [Huang 2018]; 314.2 µmol/min/mg (mutant enzyme A117S/Q324H/M381I/V443I/S470I, pH 7.5, 30°C) [Huang 2018]; 316.2 µmol/min/mg (wild-type enzyme, pH 7.5, 30°C) [Huang 2018]; 326.9 µmol/min/mg (mutant enzyme A117S/Q324H/V443I/S470I, pH 7.5, 30°C) [Huang 2018]; 741 µmol/min/mg (mutant enzyme A117S/F277I/Q324H/M381I/V443I/S470I, pH 7.5, 60°C) [Huang 2018]; 772 µmol/min/mg (mutant enzyme A117S/Q324H/V443I/S470I, pH 7.5, 60°C) [Huang 2018]; 847 µmol/min/mg (mutant enzyme L99I/A117S/G225S/F277I/Q324H/M381I/V443I/S470I/A476V, pH 7.5, 60°C) [Huang 2018]; 850 µmol/min/mg (mutant enzyme A117S/Q324H/M381I/V443I/S470I, pH 7.5, 60°C) [Huang 2018]; 852 µmol/min/mg (wild-type enzyme, pH 7.5, 60°C) [Huang 2018]
Function in Zymomonas mobilis subsp. mobilis: metabolism (the enzyme is one of the most important dehydrogenases responsible for generating reduced NADPH for anabolism and it is also the rate-limiting enzyme in the Entner-Doudoroff pathway) [Huang 2018]
Variants in Zymomonas mobilis subsp. mobilis: A117S/F277I/Q324H/M381I/V443I/S470I (t1/2 for the mutant enzyme at 60°C is 95fold higher than the t1/2 value for the wild-type enzyme) [Huang 2018]; A117S/Q324H/M381I/V443I/S470I (t1/2 for the mutant enzyme at 60°C is 75fold higher than the t1/2 value for the wild-type enzyme) [Huang 2018]; A117S/Q324H/V443I/S470I (t1/2 for the mutant enzyme at 60°C is 13.5fold higher than the t1/2 value for the wild-type enzyme) [Huang 2018]; L99I/A117S/G225S/F277I/Q324H/M381I/V443I/S470I/A476V (t1/2 for the mutant enzyme at 60°C is 124 fold higher than the t1/2 value for the wild-type enzyme. 3.4 °C increase in melting temperature (Tm), and a 5 °C increase in optimal temperature (Topt), without compromising the specific activity. The thermostable mutant is conducted to generate hydrogen from maltodextrin via in vitro synthetic biosystems, gaining a more than 8fold improvement of productivity rate with 76% of theoretical yield at 60°C) [Huang 2018]
Thermal stability in Zymomonas mobilis subsp. mobilis: 60 °C (t1/2 wild-type enzyme: 0.125 h. t1/2, mutant enzyme A117S/Q324H/V443I/S470I: 1.69 h. t1/2, mutant enzyme A117S/Q324H/M381I/V443I/S470I: 9.35 h. t1/2, mutant enzyme A117S/F277I/Q324H/M381I/V443I/S470I: 11.82 h. t1/2, mutant enzyme L99I/A117S/G225S/F277I/Q324H/M381I/V443I/S470I/A476V: 15.52 h) [Huang 2018]; 67.3 °C (Tm-value, wild-type enzyme) [Huang 2018]; 68.8 °C (Tm-value, mutant enzyme A117S/Q324H/V443I/S470I) [Huang 2018]; 69.6 °C (Tm-value, mutant enzyme A117S/F277I/Q324H/M381I/V443I/S470I) [Huang 2018]; 69.7 °C (Tm-value, mutant enzyme A117S/Q324H/M381I/V443I/S470I) [Huang 2018]; 70.7 °C (Tm-value, mutant enzyme L99I/A117S/G225S/F277I/Q324H/M381I/V443I/S470I/A476V) [Huang 2018]
Names used in Zymomonas mobilis subsp. mobilis: G6PDH [Huang 2018]; glucose 6-phosphate dehydrogenase [Huang 2018]

Protein in Arabidopsis thaliana: G6PD1 (Q43727) [Nee 2009]; studied in [Wakao 2008]; G6PD3 (Q8L743) [Scharte 2009]; G6PD1 (Q43727), G6PD3 (Q8L743), G6PD4 (Q93ZW0), G6PD6 (Q9FJI5), G6PD2 (Q9FY99), G6PD5 (Q9LK23) [Yin 2008]
Substrates and products in Arabidopsis thaliana: D-glucose 6-phosphate + NADP+ -> D-glucono-1,5-lactone 6-phosphate + NADPH + H+ [Nee 2009, Scharte 2009, Yin 2008]; G6PDH plays a role in supplying NADPH for oil accumulation in developing seeds in which photosynthesis may be light limited [Wakao 2008]
Cofactors in Arabidopsis thaliana: NADP+ [Wakao 2008, Scharte 2009]
Activators (+) in Arabidopsis thaliana: anhydrotetracyclin (induces expression of mature G6PDH1) [Nee 2009]; oxidative activation is strictly dependent on plastidial thioredoxins that show differential efficiencies. Trx f1 regulates G6PDH1 activity as efficiently as Trx m1 or m4. Trx x is a very poor regulator of G6PDH activity. Trx y1 is inefficient as inhibitor but it shows high efficiency in activation. G6PDH activity can be recovered by transferring from light to dark, reversibility of inactivation certifying redox modulation of the enzyme. In the dark, reactivation can be enhanced by the addition of oxidants, such as oxidized dithiothreitol and H2O2 [Nee 2009]; sucrose (in wild-type seedlings G6PD5 and G6PD6 show small (1.7- and 2fold, respectively) but significant induction by sucrose) [Wakao 2008]; activity of G6PDH increases rapidly just after the inoculation of 10-day-old cells into fresh medium [Yin 2008]
Inhibitors (-) in Arabidopsis thaliana: Trx f1 regulates G6PDH1 activity as efficiently as Trx m1 or m4. Trx x is a very poor regulator of G6PDH activity. Trx y1 is inefficient as inhibitor but it shows high efficiency in activation. Upon illumination, a strong and fast reductive inhibition of G6PDH1 activity dependent on the presence of all the components of the Fd/Trx system [Nee 2009]; NADPH [Scharte 2009]; during 7 days of phosphate starvation, G6PD5 is continuously expressed throughout phosphate-starvation; during 7 days of phosphate starvation, transcript levels are reduced; during 7 days of phosphate starvation, transcript levels are reduced; during 7 days of phosphate starvation, transcript levels are reduced; during 7 days of phosphate starvation, transcript levels are reduced; during 7 days of phosphate starvation, transcript levels are reduced [Yin 2008]
Ki in Arabidopsis thaliana: 0.06 mM for NADPH [Scharte 2009]
KM in Arabidopsis thaliana: 0.024 mM for NADP+ [Scharte 2009]; 0.57 mM for D-glucose 6-phosphate [Scharte 2009]
Specific activity in Arabidopsis thaliana: 11.23 µmol/min/mg (purified G6PDH1 upon reduction by reduced DTT) [Nee 2009]; 20.3 µmol/min/mg (purified G6PDH1) [Nee 2009]; 139.5 µmol/min/mg (purified G6PDH1 upon oxidation by diamide) [Nee 2009]
Localisation in Arabidopsis thaliana: chloroplast stroma [Nee 2009]; cytosol (G6PD5 and G6PD6) [Wakao 2008]; plastid [Wakao 2008, Scharte 2009, Yin 2008]; cytosol [Yin 2008]; the levels of transcripts are low at day 0 and increase markedly at day 1, then gradually decrease [Yin 2008]
Source tissue in Arabidopsis thaliana: leaf [Wakao 2008]; seed [Wakao 2008]; seedling [Wakao 2008]
Variants in Arabidopsis thaliana: activities of the cytosolic isoforms G6PD5 and G6PD6 are reciprocally increased in single mutants with no increase of their respective transcript levels. Seeds of the double mutant but not of the single mutants have higher oil content and increased weight compared to those of the wild-type, with no alteration in the carbon to nitrogen ratio or fatty acid composition. Total G6PDH activity is reduced only in the double mutant [Wakao 2008]
Storage in Arabidopsis thaliana: -20°C, 100 mM Tris-HCl buffer, pH 7.9, several months [Nee 2009]
Cloning in Arabidopsis thaliana: expressed in Escherichia coli DH5alpha strain from the pASK-G6PDH1 plasmid [Nee 2009]; transient expression of the G6PD5 and G6PD6 fused to a GFP gene, cloned into the SpeI site of pCAMBIA1302. T-DNA insertion lines transformed with cosmid clones containing the regions of G6PD5 and G6PD6 isolated from a genomic cosmid (pBIC20) library [Wakao 2008]; into vector pET16b and expressed in a G6PDH-deficient Escherichia coli strain. Overexpression in the cytosol of the susceptible tobacco cultivar Xanthi [Scharte 2009]
Purification in Arabidopsis thaliana: by affinity chromatography, to homogeneity [Nee 2009]
Application in Arabidopsis thaliana: loss of cytosolic G6PDH activity affects the metabolism of developing seeds by increasing carbon substrates for synthesis of storage compounds rather than by decreasing the NADPH supply specifically for fatty acid synthesis [Wakao 2008]; because isoenzyme replacement of G6PDH in the cytosol of tobacco is beneficial under various kinds of cues, this strategy may be a tool to enhance stress tolerance in general [Scharte 2009]
Names used in Arabidopsis thaliana: G6PDH1 [Nee 2009]; G6PD5 [Wakao 2008, Yin 2008]; G6PD6 [Wakao 2008, Yin 2008]; G6PDH [Wakao 2008, Scharte 2009, Yin 2008]; G6PD1 [Yin 2008]; G6PD2 [Yin 2008]; G6PD3 [Yin 2008]; G6PD4 [Yin 2008]

Protein in Camelus dromedarius: G1EHI3 [Saeed 2012]; studied in [Ibrahim 2014]
Natural substrates and products in Camelus dromedarius: D-glucose 6-phosphate + NADP+ -> D-glucono-1,5-lactone 6-phosphate + NADPH + H+ [Saeed 2012]; D-glucose 6-phosphate + NADP+ -> 6-phospho-D-glucono-1,5-lactone + NADPH + H+ [Ibrahim 2014]
Cofactors in Camelus dromedarius: NADP+ (the enzyme has two NADP+ binding sites, one is the structural NADP+ and the second is the catalytic NADP+. The structural NADP+ domain adopt a classic beta-alpha-beta dinucleotide fold with the fingerprint sequence GASGDLA at the tight turn following the first beta-strand) [Saeed 2012]; NADP+ [Ibrahim 2014]
Metals and ions in Camelus dromedarius: Mg2+ (required) [Saeed 2012]; Co2+ (about 110% activity at 5 mM) [Ibrahim 2014]; Mg2+ (about 135% activity at 5 mM) [Ibrahim 2014]; Mn2+ (about 115% activity at 5 mM) [Ibrahim 2014]
Inhibitors (-) in Camelus dromedarius: ADP (about 65% inhibition at 5 mM) [Ibrahim 2014]; Ca2+ (about 90% residual activity at 2 mM) [Ibrahim 2014]; Cu2+ (about 15% residual activity at 5 mM) [Ibrahim 2014]; D-glucose 6-phosphate (about 48% inhibition at 5 mM) [Ibrahim 2014]; dithiothreitol (about 40% inhibition at 5 mM) [Ibrahim 2014]; Fe2+ (about 30% residual activity at 5 mM) [Ibrahim 2014]; less than 8% inhibition with 1,10-phenanthroline, ATP, EDTA, and iodoacetamide. Not inhibited by NAD+ [Ibrahim 2014]; NADH (about 38% inhibition at 5 mM) [Ibrahim 2014]; NADPH (about 90% inhibition at 0.2 mM) [Ibrahim 2014]; Ni2+ (about 95% residual activity at 2 mM) [Ibrahim 2014]; phenylmethylsulfonyl fluoride (about 48% inhibition at 5 mM) [Ibrahim 2014]; Zn2+ (about 50% residual activity at 5 mM) [Ibrahim 2014]
KM in Camelus dromedarius: 0.081 mM for NADP+ (at pH 8.0 temperature not specified in the publication) [Ibrahim 2014]
Specific activity in Camelus dromedarius: 289.6 µmol/min/mg (purified recombinant His-tagged enzyme, pH 7.5, 25°C) [Saeed 2012]; 0.0286 µmol/min/mg (crude extract, at pH 8.0 temperature not specified in the publication) [Ibrahim 2014]; 1.804 µmol/min/mg (after 63.09fold purification, at pH 8.0 temperature not specified in the publication) [Ibrahim 2014]
Source tissue in Camelus dromedarius: liver [Ibrahim 2014]
Subunits in Camelus dromedarius: x * 63000, SDS-PAGE [Saeed 2012]; structure modeling [Saeed 2012]; homotrimer (3 * 64000, SDS-PAGE) [Ibrahim 2014]
Molecular weight in Camelus dromedarius: 63000 Da (x * 63000, SDS-PAGE) [Saeed 2012]; 64000 Da (3 * 64000, SDS-PAGE) [Ibrahim 2014]; 194000 Da (gel filtration) [Ibrahim 2014]
pH optimum in Camelus dromedarius: 7.5 (assay at) [Saeed 2012]; 7.8 [Ibrahim 2014]
pH range in Camelus dromedarius: 6.5-8.5 (more than 50% activity between pH 6.5 and 8.5) [Ibrahim 2014]
Temperature optimum in Camelus dromedarius: 25 °C (assay at) [Saeed 2012]
pI in Camelus dromedarius: 6.6-6.8 (isoelectric focusing) [Ibrahim 2014]
Cloning in Camelus dromedarius: DNA and amino acid sequence determination and analysis, expression of His-tagged enzyme in Escherichia coli strain BL21(DE3) [Saeed 2012]
Purification in Camelus dromedarius: recombinant His-tagged enzyme 95.5fold from Escherichia coli strain BL21(DE3) by nickel affinity chromatography [Saeed 2012]; ammonium sulfate precipitation, DEAE cellulose column chromatography, Sephacryl S-300 gel filtration, and 2',5' ADP Sepharose 4B affinity chromatography [Ibrahim 2014]
Names used in Camelus dromedarius: G6PD [Saeed 2012, Ibrahim 2014]; beta-D-glucose-6-phosphate; NADP oxidoreductase [Ibrahim 2014]; glucose-6-phosphate dehydrogenase [Ibrahim 2014]

Protein in Hordeum vulgare: var. Alfeo, root plastidic isozyme [Esposito 2003]; studied in [Zhao 2015]; cultivar Nure [Cardi 2013]
Natural substrates and products in Hordeum vulgare: D-glucose 6-phosphate + NADP+ -> D-glucono-1,5-lactone 6-phosphate + NADPH + H+ (involved in oxidative pentose phosphate pathway in roots, related to glutamate synthesis in the plastids) [Esposito 2003]; D-glucose 6-phosphate + NADP+ -> 6-phospho-D-glucono-1,5-lactone + NADPH + H+ [Zhao 2015, Cardi 2013]
Substrates and products in Hordeum vulgare: D-glucose 6-phosphate + NADP+ -> D-glucono-1,5-lactone 6-phosphate + NADPH + H+ [Esposito 2003]
Cofactors in Hordeum vulgare: NADP+ [Esposito 2003, Zhao 2015, Cardi 2013]
Inhibitors (-) in Hordeum vulgare: NADPH (slight inhibition) [Esposito 2003]; glucosamine [Zhao 2015]; NADPH [Cardi 2013]
Ki in Hordeum vulgare: 0.059 mM for NADPH (25°C) [Esposito 2003]; 0.066 mM for NADPH (recombinant His-tagged enzyme, pH and temperature not specified in the publication) [Cardi 2013]; 0.095 mM for NADPH (native enzyme, pH and temperature not specified in the publication) [Cardi 2013]
KM in Hordeum vulgare: 0.009 mM for NADP+ (25°C) [Esposito 2003]; 0.96 mM for D-glucose 6-phosphate (25°C) [Esposito 2003]; 0.0066 mM for NADP+ (native enzyme, pH and temperature not specified in the publication) [Cardi 2013]; 0.015 mM for NADP+ (recombinant His-tagged enzyme, pH and temperature not specified in the publication) [Cardi 2013]; 0.78 mM for D-glucose 6-phosphate (native enzyme, pH and temperature not specified in the publication) [Cardi 2013]; 0.86 mM for D-glucose 6-phosphate (recombinant His-tagged enzyme, pH and temperature not specified in the publication) [Cardi 2013]
Specific activity in Hordeum vulgare: 2.15 µmol/min/mg (partially purified enzyme) [Esposito 2003]
Function in Hordeum vulgare: physiological function (the enzyme mutually regulates and maintains photosynthesis and stomata movement in the cross adaptation of highland barley seedlings to UV-B by modulating redox homeostasis and NADPH content) [Zhao 2015]
Expression in Hordeum vulgare: down-regulated (when highland barley is exposed to UV-B radiation, the enzyme activity decreases) [Zhao 2015]
Localisation in Hordeum vulgare: plastid (isozyme, not in chloroplast) [Esposito 2003]; plastid [Cardi 2013]
Source tissue in Hordeum vulgare: root [Esposito 2003, Cardi 2013]; seedling [Zhao 2015]
Subunits in Hordeum vulgare: x * 53100, SDS-PAGE [Esposito 2003]; x * 55800, calculated from amino acid sequence [Cardi 2013]; x * 57000, native enzyme, SDS-PAGE [Cardi 2013]
Molecular weight in Hordeum vulgare: 53100 Da (x * 53100, SDS-PAGE) [Esposito 2003]; 55800 Da [Cardi 2013]; 57000 Da [Cardi 2013]
Temperature optimum in Hordeum vulgare: 25 °C (assay at) [Esposito 2003]
Organic solvents in Hordeum vulgare: dithiothreitol (the recombinant His-tagged enzyme shows 60% residual activity after 1 h at 25 mM dithiothreitol) [Cardi 2013]
Cloning in Hordeum vulgare: expressed in Escherichia coli BL21(DE3) cells [Cardi 2013]
Purification in Hordeum vulgare: rapid partial purifiation from root plastids, 17.7fold [Esposito 2003]; Blue-Sepharose column chromatography, Resource-Q column chromatography, and HiTrap column chromatography [Cardi 2013]
Names used in Hordeum vulgare: Glc6PDH [Esposito 2003]; glucose-6-phosphate dehydrogenase [Esposito 2003, Zhao 2015]; G6PDH [Zhao 2015]; P2-G6PDH [Cardi 2013]; plastidial glucose 6-phosphate dehydrogenase [Cardi 2013]

Protein in Plasmodium falciparum: studied in [Yoshida 1987, Preuss 2012]; GluPho (Q8IKU0) (bifunctional glucose-6-phosphate 1-dehydrogenase/6-phosphogluconolactonase) [Allen 2015]
Natural substrates and products in Plasmodium falciparum: D-glucose 6-phosphate + NADP+ -> 6-phospho-D-glucono-1,5-lactone + NADPH + H+ [Preuss 2012]; the enzyme is a bifunctional enzyme glucose-6-phosphate dehydrogenase-6-phosphogluconolactonase, the enzyme activity is analyzed for the reaction of glucose-6-phosphate dehydrogenase, EC 1.1.1.49, in a coupled assay with diaphorase activity, which uses NADPH to reduce resazurin to form the highly fluorescent molecule resorufin [Preuss 2012]
Metals and ions in Plasmodium falciparum: Mg2+ (required) [Preuss 2012]
Inhibitors (-) in Plasmodium falciparum: (4Z)-4-(3-bromobenzylidene)-1-(4-methylphenyl)pyrazolidine-3,5-dione [Preuss 2012]; (5Z)-1-(4-bromophenyl)-5-[[5-(2-nitrophenyl)furan-2-yl]methylidene]pyrimidine-2,4,6(1H,3H,5H)-trione [Preuss 2012]; (5Z)-1-(4-ethoxyphenyl)-5-[[5-(2-nitrophenyl)furan-2-yl]methylidene]pyrimidine-2,4,6(1H,3H,5H)-trione [Preuss 2012]; (5Z)-5-[[5-(2-methyl-4-nitrophenyl)furan-2-yl]methylidene]-1-(3-methylphenyl)pyrimidine-2,4,6(1H,3H,5H)-trione (reversible, non-competitive inhibition versus NADP+, mixed-type versus D-glucose 6-phosphate) [Preuss 2012]; 2-[(5Z)-5-(4-hydroxy-3-methoxybenzylidene)-4-oxo-2-thioxo-1,3-thiazolidin-3-yl]-3-phenylpropanoate [Preuss 2012]; 2-[(E)-(4-nitrocyclohexa-2,4-dien-1-yl)(2-phenylhydrazinylidene)methyl]benzene-1,4-diol (non-competitive inhibition versus NADP+, non-competitive or mixed-type versus D-glucose 6-phosphate) [Preuss 2012]; 2-[4-(4-chlorophenyl)-1,3-thiazol-2-yl]-5-methyl-4-(3,4,5-trimethoxybenzyl)-2,4-dihydro-3H-pyrazol-3-one (irreversible, non-competitive inhibition versus NADP+, mixed-type versus D-glucose 6-phosphate) [Preuss 2012]; 3-(4-hydroxyphenyl)-2-(pyridin-3-yl)quinazolin-4(3H)-one (irreversible, non-competitive inhibition versus NADP+, mixed-type versus D-glucose 6-phosphate) [Preuss 2012]; 3-(5-bromopyridin-2-yl)-2-(pyridin-3-yl)quinazolin-4(3H)-one (irreversible, non-competitive inhibition versus NADP+, mixed-type versus D-glucose 6-phosphate) [Preuss 2012]; 3-(5-[(E)-[2-(5-nitropyridin-2-yl)hydrazinylidene]methyl]furan-2-yl)benzoic acid [Preuss 2012]; 4-fluoro-N-(4-hydroxynaphthalen-1-yl)benzenesulfonamide [Preuss 2012]; 4-methyl-3-(propan-2-yloxy)-6H-benzo[c]chromen-6-one (non-competitive inhibition versus NADP+, mixed-type versus D-glucose 6-phosphate) [Preuss 2012]; 5-[[5-(4-methoxy-2-nitrophenyl)furan-2-yl]methylidene]-2-thioxodihydropyrimidine-4,6(1H,5H)-dione (reversible, competitive inhibition versus NADP+, mixed-type versus D-glucose 6-phosphate) [Preuss 2012]; high-throughput screening for small-molecule inhibitors of the enzyme from Plasmodium falciparum, inhibitor evaluation, structure-activity relationship analysis, overview [Preuss 2012]; N-(4-hydroxynaphthalen-1-yl)-2,5-dimethylbenzenesulfonamide [Preuss 2012]; ellagic acid (mixed type inhibitor of glucose 6-phosphate activity) [Allen 2015]; presence of H2O2 only slightly alters enzyme activity or expression [Allen 2015]
IC50 in Plasmodium falciparum: 0.00097 mM for 4-methyl-3-(propan-2-yloxy)-6H-benzo[c]chromen-6-one (pH 7.5, temperature not specified in the publication) [Preuss 2012]; 0.0018 mM for 2-[(E)-(4-nitrocyclohexa-2,4-dien-1-yl)(2-phenylhydrazinylidene)methyl]benzene-1,4-diol (pH 7.5, temperature not specified in the publication) [Preuss 2012]; 0.0039 mM for 4-fluoro-N-(4-hydroxynaphthalen-1-yl)benzenesulfonamide (pH 7.5, temperature not specified in the publication) [Preuss 2012]; 0.0053 mM for N-(4-hydroxynaphthalen-1-yl)-2,5-dimethylbenzenesulfonamide (pH 7.5, temperature not specified in the publication) [Preuss 2012]; 0.000076 mM for ellagic acid (pH 7.5, 25°C) [Allen 2015]
KM in Plasmodium falciparum: 0.0086 mM for NADP+ (pH 7.5, temperature not specified in the publication) [Preuss 2012]; 0.0145 mM for D-glucose 6-phosphate (pH 7.5, temperature not specified in the publication) [Preuss 2012]
Function in Plasmodium falciparum: metabolism (the bifunctional glucose-6-phosphate dehydrogenase-6-phosphogluconolactonase enzyme catalyzes the first and second steps in the parasite's pentose phosphate pathway, cf. EC 3.1.1.31) [Preuss 2012]; physiological function (the enzyme is essential for the growth of blood stage parasites) [Allen 2015]
Expression in Plasmodium falciparum: no significant upregulation of expression in presence of artemisinin, chloroquine or methylene blue [Allen 2015]
Localisation in Plasmodium falciparum: cytosol [Allen 2015]
Subunits in Plasmodium falciparum: x * 109000, calculated from sequence, x * 100000, SDS-PAGE [Allen 2015]
Molecular weight in Plasmodium falciparum: 107000 Da [Preuss 2012]
pH optimum in Plasmodium falciparum: 7.5-9 [Yoshida 1987]; 7.5 (assay at) [Preuss 2012]
Application in Plasmodium falciparum: drug development (the enzyme is a target for anti-parasite drug development) [Preuss 2012]
Names used in Plasmodium falciparum: glucose-6-phosphate dehydrogenase-6-phosphogluconolactonase [Preuss 2012]; PfGluPho [Preuss 2012]; PF14_0511 [Allen 2015]

References:
[Lessmann 1975] Lessmann, D.; Schimz, K.L.; Kurz, G. D-glucose-6-phosphate dehydrogenase (Entner-Doudoroff enzyme) from Pseudomonas fluorescens. Purification, properties and regulation (1975), Eur. J. Biochem., 59, 545-559.
[Maurer 1982] Maurer, P.; Lessmann, D.; Kurz, G. D-Glucose-6-phosphate dehydrogenases from Pseudomonas fluorescens (1982), Methods Enzymol., 89, 261-270.
[Yoshida 1987] Yoshida, A.; Roth, E.F. Glucose-6-phosphate dehydrogenase of malaria parasite Plasmodium falciparum (1987), Blood, 69, 1528-1530.
[McCarthy 2003] McCarthy, J.K.; O'Brien, C.E.; Eveleigh, D.E. Thermostable continuous coupled assay for measuring glucose using glucokinase and glucose-6-phosphate dehydrogenase from the marine hyperthermophile Thermotoga maritima (2003), Anal. Biochem., 318, 196-203.
[Hansen 2002] Hansen, T.; Schlichting, B.; Schonheit, P. Glucose-6-phosphate dehydrogenase from the hyperthermophilic bacterium Thermotoga maritima: expression of the g6pd gene and characterization of an extremely thermophilic enzyme (2002), FEMS Microbiol. Lett., 216, 249-253.
[Esposito 2003] Esposito, S.; Massaro, G.; Vona, V.; Di Martino Rigano, V.; Carfagna, S. Glutamate synthesis in barley roots: the role of the plastidic glucose-6-phosphate dehydrogenase (2003), Planta, 216, 639-647.
[Beriault 2005] Beriault, R.; Chenier, D.; Singh, R.; Middaugh, J.; Mailloux, R.; Appanna, V. Detection and purification of glucose 6-phosphate dehydrogenase, malic enzyme, and NADP-dependent isocitrate dehydrogenase by blue native polyacrylamide gel electrophoresis (2005), Electrophoresis, 26, 2892-2897.
[Nee 2009] Nee, G.; Zaffagnini, M.; Trost, P.; Issakidis-Bourguet, E. Redox regulation of chloroplastic glucose-6-phosphate dehydrogenase: a new role for f-type thioredoxin (2009), FEBS Lett., 583, 2827-2832.
[Wakao 2008] Wakao, S.; Andre, C.; Benning, C. Functional analyses of cytosolic glucose-6-phosphate dehydrogenases and their contribution to seed oil accumulation in arabidopsis (2008), Plant Physiol., 146, 277-288.
[Scharte 2009] Scharte, J.; Schoen, H.; Tjaden, Z.; Weis, E.; von Schaewen, A. Isoenzyme replacement of glucose-6-phosphate dehydrogenase in the cytosol improves stress tolerance in plants (2009), Proc. Natl. Acad. Sci. USA, 106, 8061-8066.
[Buch 2008] Buch, A.; Archana, G.; Naresh Kumar, G. Metabolic channeling of glucose towards gluconate in phosphate-solubilizing Pseudomonas aeruginosa P4 under phosphorus deficiency (2008), Res. Microbiol., 159, 635-642.
[Yin 2008] Yin, Y.; Ashihara, H. Expression of glucose-6-phosphate dehydrogenase and 6-phosphogluconate dehydrogenase isoform genes in suspension-cultured Arabidopsis thaliana cells (2008), Z. Naturforsch. C, 63, 713-720.
[Saeed 2012] Saeed, H.M.; Alanazi, M.S.; Abduljaleel, Z.; Al-Amri, A.; Khan, Z. Molecular cloning, sequence analysis and expression in Escherichia coli of Camelus dromedarius glucose-6-phosphate dehydrogenase cDNA (2012), Protein Expr. Purif., 83, 190-197.
[Preuss 2012] Preuss, J.; Hedrick, M.; Sergienko, E.; Pinkerton, A.; Mangravita-Novo, A.; Smith, L.; Marx, C.; Fischer, E.; Jortzik, E.; Rahlfs, S.; Becker, K.; Bode, L. High-throughput screening for small-molecule inhibitors of Plasmodium falciparum glucose-6-phosphate dehydrogenase 6-phosphogluconolactonase (2012), J. Biomol. Screen., 17, 738-751.
[Maleki 2015] Maleki, S.; Maerk, M.; Valla, S.; Ertesvag, H. Mutational analyses of glucose dehydrogenase and glucose-6-phosphate dehydrogenase genes in Pseudomonas fluorescens reveal their effects on growth and alginate production (2015), Appl. Environ. Microbiol., 81, 3349-3356.
[Ibrahim 2014] Ibrahim, M.; Ghazy, A.; Salem, A.; Ghazy, M.; Abdel-Monsef, M. Purification and characterization of glucose-6-phosphate dehydrogenase from camel liver (2014), Enzyme Res., 2014, 714054.
[Zhao 2015] Zhao, C.; Wang, X.; Wang, X.; Wu, K.; Li, P.; Chang, N.; Wang, J.; Wang, F.; Li, J.; Bi, Y. Glucose-6-phosphate dehydrogenase and alternative oxidase are involved in the cross tolerance of highland barley to salt stress and UV-B radiation (2015), J. Plant Physiol., 181, 83-95.
[Cardi 2013] Cardi, M.; Chibani, K.; Castiglia, D.; Cafasso, D.; Pizzo, E.; Rouhier, N.; Jacquot, J.P.; Esposito, S. Overexpression, purification and enzymatic characterization of a recombinant plastidial glucose-6-phosphate dehydrogenase from barley (Hordeum vulgare cv. Nure) roots (2013), Plant Physiol. Biochem., 73, 266-273.
[Allen 2015] Allen, S.M.; Lim, E.E.; Jortzik, E.; Preuss, J.; Chua, H.H.; MacRae, J.I.; Rahlfs, S.; Haeussler, K.; Downton, M.T.; McConville, M.J.; Becker, K.; Ralph, S.A. Plasmodium falciparum glucose-6-phosphate dehydrogenase 6-phosphogluconolactonase is a potential drug target (2015), FEBS J., 282, 3808-3823 .
[Huang 2018] Huang, R.; Chen, H.; Zhou, W.; Ma, C.; Zhang, Y. Engineering a thermostable highly active glucose 6-phosphate dehydrogenase and its application to hydrogen production in vitro (2018), Appl. Microbiol. Biotechnol., 102, 3203-3215 .